(R)-mevalonate biosynthesis in Blattella germanica (German cockroach) (Blatta germanica)

Class: Metabolic intermediate biosynthesis

Sub-pathway: (R)-mevalonate from acetyl-CoA
Step 2 of 3: Hydroxymethylglutaryl-CoA synthase 1, gene HMGCS-1, UniProt P54961, EC 2.3.3.10
  acetoacetyl-CoA + acetyl-CoA + H2O = (3S)-3-hydroxy-3-methylglutaryl-CoA + CoA + H(+) [RHEA:10188]
  Function: This enzyme condenses acetyl-CoA with acetoacetyl-CoA to form HMG-CoA, which is the substrate for HMG-CoA reductase.
Step 2 of 3: Hydroxymethylglutaryl-CoA synthase 2, gene HMGCS-2, UniProt P54870, EC 2.3.3.10
  acetoacetyl-CoA + acetyl-CoA + H2O = (3S)-3-hydroxy-3-methylglutaryl-CoA + CoA + H(+) [RHEA:10188]
  Function: This enzyme condenses acetyl-CoA with acetoacetyl-CoA to form HMG-CoA, which is the substrate for HMG-CoA reductase.
Step 3 of 3: 3-hydroxy-3-methylglutaryl-coenzyme A reductase, UniProt P54960, EC 1.1.1.34
  (R)-mevalonate + 2 NADP(+) + CoA = (3S)-3-hydroxy-3-methylglutaryl-CoA + 2 NADPH + 2 H(+) [RHEA:15989]
  Regulation: The activity of HMG-CoA-reductase is suppressed by exogenous mevalonate.
  Location: Endoplasmic reticulum membrane; Multi-pass membrane protein
